Oxidative phosphorylation in Loxodonta africana (African elephant)

Class: Energy metabolism

Member: Cytochrome c oxidase subunit 1, gene MT-CO1, UniProt Q9TA27, EC 7.1.1.9
  4 Fe(II)-[cytochrome c] + O2 + 8 H(+)(in) => 4 Fe(III)-[cytochrome c] + 2 H2O + 4 H(+)(out) [RHEA:11436]
  Cofactors: heme, Cu cation
  Location: Mitochondrion inner membrane; Multi-pass membrane protein
  Function: Component of the cytochrome c oxidase, the last enzyme in the mitochondrial electron transport chain which drives oxidative phosphorylation. The respiratory chain contains 3 multisubunit complexes succinate dehydrogenase (complex II, CII), ubiquinol-cytochrome c oxidoreductase (cytochrome b-c1 complex, complex III, CIII) and cytochrome c oxidase (complex IV, CIV), that cooperate to transfer electrons derived from NADH and succinate to molecular oxygen, creating an electrochemical gradient over the inner membrane that drives transmembrane transport and the ATP synthase. Cytochrome c oxidase is the component of the respiratory chain that catalyzes the reduction of oxygen to water. Electrons originating from reduced cytochrome c in the intermembrane space (IMS) are transferred via the dinuclear copper A center (CU(A)) of subunit 2 and heme A of subunit 1 to the active site in subunit 1, a binuclear center (BNC) formed by heme A3 and copper B (CU(B)). The BNC reduces molecular oxygen to 2 water molecules using 4 electrons from cytochrome c in the IMS and 4 protons from the mitochondrial matrix.
  Evidence for the pathway: by similarity
